GSTK1
Organism: Homo sapiens
Identifier: Q9Y2Q3
Protein name: Glutathione S-transferase kappa 1

Regulation collected from pathway and interaction resources:
1. FOXP3 (Forkhead box protein P3) regulates transcription of GSTK1 [HTRIdb; PMID 20554955]
2. HNF1A (Hepatocyte nuclear factor 1-alpha) represses transcription of GSTK1 [ExTRI, NTNU.Curated; PMID 8118822]
3. STAT1 (Signal transducer and activator of transcription 1-alpha/beta) induces transcription of GSTK1 [DoRothEA-A, ENCODE-proximal, JASPAR, ORegAnno, PAZAR, DoRothEA confidence A; PMID 22951020]

Intercellular roles and location: intracellular